Neuronal nicotinic acetylcholine receptor complex, alpha9
Organism: Gallus gallus
Complex Portal accession: CPX-229
Also called: neuronal nicotinic cholinergic receptor complex, alpha9; neuronal acetylcholine receptor; alpha9; ionotropic acetylcholine receptor complex; neuronal nicotinic acetylcholine-gated receptor complex; neuronal nicotinic acetylcholine-gated cation channel complex; neuronal nicotinic acetylcholine-gated receptor-channel complex; neuronal nicotinic acetylcholine-gated ion channel complex
Assembly: Homopentamer

A ligand-gated ion channel receptor complex that is sensitive to endogenous achetylcholine and exogenous antagonists like alpha-bungarotoxin. Contrary to classic nicotinic acetylcholine receptors nicotine blocks acetylcholine-evoked currents in alpha9 receptors giving these receptors a pharmacological profile unknown for any other nicotinic or muscarinic cholinergic receptor subtype. Ligand binding causes a conformational change of the receptor resulting in the formation of a pore that is permeable to Na+ and/or Ca2+ (inward) and K+ (outward) thereby depolarising the neuron. Upregulated by pro-inflammatory cytokines, like TNF-alpha. Mediates fast, short-lived synaptic transmission of neurotransmitters and is less active than the alpha9-alpha10 heteropentamer (CPX-225). Mainly found in peripheral nervous system and non-neuronal cells, esp. in the auditory system (mechanosensory hair, inner-ear tissue, the cochlea) but also in tonsils, immortalized B-cells, cultured T-cells and PBMCs, keratinocytes and in the pituitary gland. In the auditory system assembles, possibly with the alpha10 subunit, to form the receptor that mediates synaptic transmission between efferent olivocochlear cholinergic fibers which descend from the brainstem and hair cells of the cochlea.

Properties: Homopentamer. The alpha subunit always supplies the ‘plus’-side of the ligand binding interface and determines ligand affinity whilst any subunit can supply the ‘minus’-binding side which determines ligand selectivity. At least two ligand binding sides are present. Each subunit has four transmembrane domains and the transmembrane domains 2 line the channel influencing channel conductance and ion selectivity. Signal sequences guide cotranslational assembly in the ER membrane. Palmitoylation of cysteine residues during assembly influence cell-specific expression on the plasma membrane. N-linked, NH2-terminal glycosylation is required for insertion into the plasma membrane. Phosphorylation of the cytoplasmic loop regulates assembly, expression and function. MW ~290 kD for pentamer.

Gene Ontology: acetylcholine binding (GO:0042166); response to auditory stimulus (GO:0010996); membrane depolarization (GO:0051899); nicotinic acetylcholine-gated receptor-channel complex (GO:0005892); acetylcholine-gated cation channel activity (GO:0022848); regulation of nitric oxide metabolic process (GO:0080164)

Components:
- CHRNA9 processed chain (Neuronal acetylcholine receptor subunit alpha-9, UniProt Q9PTS8-PRO_0000000373), 5 copies

Ligands: acetylcholine (CHEBI:15355)
Evidence: biological system reconstruction evidence based on inference from background scientific knowledge used in manual assertion (ECO:0005547)
References: PMID 25193338, PMID 19126755, PMID 10353988, PMID 19481063, PMID 25460185